lysolecithin acylmutase
EC 5.4.1.1
Class: Isomerases > Intramolecular transferases > Transferring acyl groups
Systematic name: lysolecithin 2,3-acylmutase
Also called: lysolecithin migratase

## Reaction
- 2-lysolecithin = 3-lysolecithin

## Reactions in KEGG
- 2-Acyl-sn-glycero-3-phosphocholine <=> 1-Acyl-sn-glycero-3-phosphocholine (R03334)

## Substrates
- 2-lysolecithin

## Products
- 3-lysolecithin

## History
- EC 5.4.1.1 created 1961

## References
- UZIEL M and HANAHAN DJ. An enzyme-catalyzed acyl migration; a lysolecithin migratase. J Biol Chem 226:789-98 (1957) PMID:13438864
